GSK-3 group
Rattus norvegicus, Phospho.ELM

Substrates and sites (1):
- Eif2b5 (eukaryotic translation initiation factor 2B subunit epsilon): S535 ERSVDPEELDSRAGSPQLDDI; PMID 11500362
